Urinary excretion of citric acid (TCA) cycle metabolites and the renal expression of genes that regulate these metabolites were significantly reduced among participants with versus without non-diabetic CKD
Metabolomics and Gene Expression Analysis Reveal Down-regulation of the Citric Acid (TCA) Cycle in Non-diabetic CKD Patients. Stein Hallan, et al. EBioMedicine. 2017 Dec;26:68-77. PMC5832558, F1

The urinary excretion of citric acid (TCA) cycle metabolites and the renal expression of genes that regulate these metabolites were significantly reduced among participants with versus without non-diabetic CKD. Urine excretion of citric acid cycle metabolites in the proximal part of the pathway were reduced in samples from patients with non-diabetic CKD, as was the mRNA expression of the enzymes catalyzing the proximal steps of the citric acid cycle in the tubulointerstitial compartment in biopsies of patients with non-diabetic CKD.

Possible Homo sapiens genes, matched automatically to the figure's text: ACO2, CS, IDH1, IDH2, ACO1, IDH3A, IDH3B, IDH3G, OGDH, OGDHL, SUCLA2, FH, SUCLG1, SUCLG2, SDHA, SDHB, SDHD, SDHC, MDH1
